Ptprk
Organism: Mus musculus
Protein name: Receptor-type tyrosine-protein phosphatase kappa

Receptors in cell-cell communication lists:
1. Ptprk (Receptor-type tyrosine-protein phosphatase kappa): listed by Baccin 2020, ConnectomeDB2025; membrane ligand; curators' verdict: correct; PMID 30924770, 8264577